Reaction: H+ + NADPH + O2 + 23S,25-Dihydroxyvitamin D3 <-> H2O + NADP+ + 1alpha,23S,25-Trihydroxyvitamin D3 (SABIO-RK)

Mus musculus: calcidiol 1-monooxygenase (EC 1.14.15.18), Cyp27b1 (O35084). Source: Enzymatic properties of mouse 25-hydroxyvitamin D3 1 alpha-hydroxylase expressed in Escherichia coli (PMID 10092858).
  - O2 + 23S,25-Dihydroxyvitamin D3 + H+ + NADPH => 1alpha,23S,25-Trihydroxyvitamin D3 + H2O + NADP+; tissue kidney